UBE3C
Type: protein
Organism: Homo sapiens
Identifier: Q15386
Protein name: Ubiquitin-protein ligase E3C

Curated causal relations that act on it:
- Ub:E2 (complex: E2 conjugating enzyme, Ubiquitin) up-regulates the activity of UBE3C by ubiquitination.
  Evidence (PMID 34199813; Homo sapiens): The ubiquitination process is mediated sequentially by three classes of enzymes consisting of a Ub-activating enzyme E1, a Ub-conjugating enzyme E2, and a Ub ligase E3. Ub is first activated by E1 in an adenosine 5′-triphosphate (ATP)-dependent manner t